Metal ion homeostasis/ Other

Organism: Bacillus subtilis 168
Source: SubtiWiki functional category

Genes and their functions:
- chaA (BSU_07920): calcium export
   product: calcium export via proton antiporter
   localization: cell membrane [PMID 30602489, 23798403]
- corA (BSU_24740): unknown
   reaction: there is no indication for an implication of corA in Mg2 uptake (based on mutant phenotypes, failure to complement mutants defective in Mg2 uptake) [PMID 24415722]
   localization: inner spore membrane [PMID 26731423]
- yetJ (BSU_07200): export of calcium, homeostasis
   product: pH-dependent calcium leak
   localization: cell membrane (according to UniProt)
- yloB (BSU_15650): accumulation of calcium in the spore
   product: ATP-driven Ca2+ pump
   EC: 3.6.3.8
   reaction: transport of calcium ions from the mother cell to the forespore [PMID 30602489]; there is no indication for an implication of yloB in Mg2+ uptake (based on mutant phenotypes, failure to complement mutants defective in Mg2+ uptake) [PMID 24415722]; ATP + Ca2+ + H2O => ADP + Ca2+ + H+ + phosphate (according to UniProt)
   localization: cell membrane [PMID 30602489]

Parent categories: Cellular processes > Homeostasis > Metal ion homeostasis (K, Na, Ca, Mg)
